# capsule polysaccharide biosynthesis locus of Acinetobacter baumannii KZ-1098 (PUL0670)

Experimentally studied polysaccharide utilization locus (dbCAN-PUL).
Substrate: capsule polysaccharide
Direction: biosynthesis
Organism: Acinetobacter baumannii KZ-1098
Genome: MK420047.1, 3274-30582
Loci: 
Evidence: NMR, Smith degradation, mass spectrometry
PMID: 34537298
Paper: The K26 capsular polysaccharide from Acinetobacter baumannii KZ-1098: Structure and cleavage by a specific phage depolymerase. 34537298, Int J Biol Macromol. 2021 Nov 30;191:182-191. doi: 10.1016/j.ijbiomac.2021.09.073. Epub 2021 Sep 16.

The KL26 gene cluster responsible for the synthesis of the K26 capsular polysaccharide (CPS) of Acinetobacter baumannii includes rmlBDAC genes for l-rhamnose (l-Rhap) synthesis, tle to generate 6-deoxy-l-talose (l-6dTalp) from l-Rhap, and a manC gene for D-mannose (D-Manp) that is rare in Acinetobacter CPS. K26 CPS material was isolated from A. baumannii isolate KZ-1098, and studied by sugar analysis, Smith degradation, and one and two-dimensional (1)H and (13)C NMR spectroscopy before and after O-deacetylation with aqueous ammonia. The following structure of the branched hexasaccharide repeating unit of the CPS was established: -->2)-beta-D-Manp-1-->4-beta-D-Glcp-1-->3-alpha-L-6dTalp-1-->3-beta-D-GlcpNAc-(1-->3 upward arrow14 vertical lineAcalpha-L-Rhap-2<--1-alpha-D-Glcp The structural depolymerase of phage vB_AbaP_APK26 cleaved selectively the beta-GlcpNAc-(1 --> 2)-alpha-Manp linkage in the K26 CPS formed by Wzy(K26) to give monomer, dimer, and trimer of the CPS repeating unit, which were characterized by high-resolution electrospray ionization mass spectrometry as well as (1)H and (13)C NMR spectroscopy. The wzy(K26) gene responsible for this linkage and the manC gene were only found in six A. baumannii genomes carrying KL26 and one carrying the novel KL148 gene cluster, indicating the rare occurrence of beta-GlcpNAc-(1 --> 2)-alpha-Manp in A. baumannii CPS structures. However, K26 shares a beta-d-Glcp-(1 --> 3)-alpha-l-6dTalp-(1 --> 3)-beta-d-GlcpNAc trisaccharide fragment with a group of related A. baumannii CPSs that have varying patterns of acetylation of l-6dTalp.

Genes in order:

wzc, 1-2196 (-): transporter, TC 8.A.3.3.2
wzb, 2218-2646 (-)
wza, 2648-3829 (-): transporter, TC 1.B.18.3.1
gna, 3953-5230 (+)
rmlB, 5253-6329 (+)
rmlD, 6346-7251 (+)
rmlA, 7251-8144 (+)
rmlC, 8202-8750 (+)
wzx, 8796-10085 (+)
gtr53, 10075-10971 (+): CAZyme, GT0
gtr54, 10988-11767 (+)
manC, 11839-13296 (+)
wzy, 13305-14426 (+)
gtr55, 14426-15487 (+): CAZyme, GT4
gtr28, 15534-16319 (+): CAZyme, GT2 +  GT2
atr6, 16307-16873 (+)
tle, 16873-18006 (+)
gtr29, 18007-19047 (+)
itrA3, 19338-19943 (+): transporter, TC 9.B.18.1.2
galU, 19975-20850 (+)
ugd, 20966-22228 (+)
gpi, 22225-23895 (+)
pgt1, 24070-25911 (+)
pgm, 25939-27309 (-)